Target: OR1E1
Organism: Homo sapiens
Identifier: P30953
Protein name: Olfactory receptor 1E1

Regulation collected from pathway and interaction resources:
- Signalling regulators without a cited paper, each acts on OR1E1: COL2A1 [Fantom5, STRING, iTALK]
- E2F4 (Transcription factor E2F4) regulates transcription of OR1E1 [HTRIdb; PMID 17531812]

Intercellular roles and location: cell surface, extracellular, plasma membrane, plasma membrane transmembrane, receptor, transmembrane